Olfr62 (MGI:MGI:1333887)
GO-CAM causal activity model. Organism: Mus musculus.

Annotated activities:
- Or13p10 acts causally upstream of or within G protein-coupled receptor signaling pathway [sequence alignment: PMID 14611657]
- Or13p10 acts causally upstream of or within sensory perception of smell [sequence alignment: PMID 14611657]
- Or13p10 has olfactory receptor activity [sequence alignment: PMID 14611657]
Other statements:
- Or13p10 (located in membrane) [sequence alignment: PMID 14611657]